Pathway figure: Signalling mucin Msb2 Regulates adaptation to thermal stress in Candida albicans
Paper: Signalling mucin Msb2 Regulates adaptation to thermal stress in Candida albicans. Darpan Saraswat, et al. Mol Microbiol. ;100(3):425-441. PMC4955288, F7
Possible Homo sapiens genes, matched automatically to the figure's text: EDA, TRIM21, GJB6

Caption: The signalling mucin Msb2 plays two roles in regulating the response to high temperature. Through its extracellular and cytosolic domains, Msb2 regulates the activity of the CEK pathway (Cek1). Through its extracellular (but not cytosolic domain), Msb2 regulates the PCK pathway (Mkc1). Msb2 also regulates the UPR, potentially through the PKC pathway. Together with the RAS pathway (Ras1), the CEK (Cek1) and PKC (Mkc1) pathways regulate survival and hyphae formation at high temperatures. Ssa1 regulates the CEK and PKC pathways, potentially at the level of the cell wall, through a mechanism that has yet to be elucidated, as indicated by the question mark.
